EC 2.4.1.17: glucuronosyltransferase (BRENDA) (part 13 of 18)

Abildskov, K.; Weldy, P.; Garland, M. Molecular cloning of the baboon UDP-glucuronosyltransferase 2B gene family and their activity in conjugating morphine (2010), Drug Metab. Dispos., 38, 545-553.
Organisms: Papio anubis
Protein: UGT2B43 (D2SML9), UGT2B42 (D2SMM0), UGT2B41 (D2SMM1), UGT2B39 (D2SMM2), UGT2B40 (D2SMM3), UGT2B46 (D2SMM4), UGT2B45 (D2SMM5), UGT2B44 (D2SMM6) (UGT2B43 (D2SML9): isoform UGT2B43; UGT2B42 (D2SMM0): isoform UGT2B42; UGT2B41 (D2SMM1): isoform UGT2B41; UGT2B39 (D2SMM2): isoform UGT2B39; UGT2B40 (D2SMM3): isoform UGT2B40; UGT2B46 (D2SMM4): isoform UGT2B46; UGT2B45 (D2SMM5): isoform UGT2B45; UGT2B44 (D2SMM6): isoform UGT2B44)
Substrates and products: UDP-D-glucuronate + morphine -> UDP + morphine 3-O-beta-D-glucuronoside; UDP-D-glucuronate + morphine -> UDP + morphine 6-O-beta-D-glucuronoside
Source tissue: liver
Cloning: expression in HEK-293 cell
Names used: UGT2B39; UGT2B40; UGT2B41; UGT2B42; UGT2B43; UGT2B44; UGT2B45; UGT2B46

Fujiwara, R.; Nakajima, M.; Yamamoto, T.; Nagao, H.; Yokoi, T. In silico and in vitro approaches to elucidate the thermal stability of human UDP-glucuronosyltransferase (UGT) 1A9 (2009), Drug Metab. Pharmacokinet., 24, 235-244.
Organisms: Homo sapiens
Protein: UGT1A9 (O60656) (isoform UGT1A9)
Crystal structure: construction of three-dimensional structure by homology modeling using a crystal structure of TDP-epi-vancosaminyltransferase as template. Amino acid residues Arg42, Lys91, Ala92, Tyr106, Gly111, Tyr113, Asp115, Asn152, Leu173, Leu219, His221, Arg222, and Glu241 are unique to UGT1A9 as compared with UGT1A7, UGT1A8 and UGT1A10. Molecular dynamics simulation of the structures revealed that Arg42, Leu173, Leu219, His221 and Arg222 as well as residues Lys91, Ala92, Tyr106, Gly111, Tyr113, Asp115, and Glu241 are responsible for the thermal stability
Temperature Stability [°C]: isoform UGT1A9 is rather stable against heat treatment. Molecular dynamics simulation of the structures revealed that Arg42, Leu173, Leu219, His221 and Arg222 as well as residues Lys91, Ala92, Tyr106, Gly111, Tyr113, Asp115, and Glu241 are responsible for the thermal stability

Hanioka, N.; Hayashi, K.; Shimizudani, T.; Nagaoka, K.; Koeda, A.; Naito, S.; Narimatsu, S. Stereoselective glucuronidation of propranolol in human and cynomolgus monkey liver microsomes: role of human hepatic UDP-glucuronosyltransferase isoforms, UGT1A9, UGT2B4 and UGT2B7 (2008), Pharmacology, 82, 293-303.
Organisms: Homo sapiens
Substrates and products: (R)-propanolol + UDP-glucuronate -> UDP + (R)-propanolol O-glucuronide; (S)-propanolol + UDP-glucuronate -> UDP + (S)-propanolol O-glucuronide
Inhibitors (-): hyodeoxycholic acid; propofol; zidovudine
IC50: 0.0614 mM for hyodeoxycholic acid (isoform UGT2B4, substrate (S)-propanolol, pH 7.4, 37°C); 0.086 mM for propofol (isoform UGT1A9, substrate (R)-propanolol, pH 7.4, 37°C); 0.102 mM for hyodeoxycholic acid (isoform UGT2B4, substrate (R)-propanolol, pH 7.4, 37°C); 0.16 mM for propofol (isoform UGT1A9, substrate (S)-propanolol, pH 7.4, 37°C); 2.54 mM for zidovudine (isoform UGT2B7, substrate (R)-propanolol, pH 7.4, 37°C); 3.59 mM for zidovudine (isoform UGT2B7, substrate (S)-propanolol, pH 7.4, 37°C)
KM: 0.135 mM for (S)-propanolol (isoform UGT1A9, pH 7.4, 37°C); 0.16 mM for (R)-propanolol (isoform UGT1A9, pH 7.4, 37°C); 0.263 mM for (R)-propanolol (isoform UGT2B7, pH 7.4, 37°C); 0.289 mM for (S)-propanolol (isoform UGT2B7, pH 7.4, 37°C); 0.515 mM for (S)-propanolol (isoform UGT2B4, pH 7.4, 37°C); 1.21 mM for (R)-propanolol (isoform UGT2B4, pH 7.4, 37°C)
Cloning: expression in insect cell

Patana, A.; Kurkela, M.; Finel, M.; Goldman, A. Mutation analysis in UGT1A9 suggests a relationship between substrate and catalytic residues in UDP-glucuronosyltransferases (2008), Protein Eng. Des. Sel., 21, 537-543.
Organisms: Homo sapiens
Protein: isoform UGT1A9
Substrates and products: 4-aminobiphenyl + UDP-glucuronate -> UDP + 4-aminobiphenyl N-glucuronide; 4-methylumbelliferone + UDP-glucuronate -> UDP + 4-methylumbelliferyl-7-O-beta-D-glucuronide; retigabine + UDP-glucuronate -> UDP + retigabine N-glucuronide; scopoletin + UDP-glucuronate -> UDP + scopoletin O-glucuronide
Inhibitors (-): 4-Methylumbelliferone (substrate inhibition)
Ki: 1.2 mM for 4-Methylumbelliferone (mutant D143A); 3.73 mM for 4-Methylumbelliferone (wild-type)
KM: 0.015 mM for 4-Methylumbelliferone (mutant D143A); 0.021 mM for 4-Methylumbelliferone (wild-type); 0.058 mM for retigabine (mutant H37A); 0.062 mM for scopoletin (mutant D143A); 0.083 mM for scopoletin (wild-type); 0.09 mM for retigabine (wild-type); 0.138 mM for UDP-glucuronate (mutant D143A); 0.173 mM for UDP-glucuronate (mutant H37A); 0.179 mM for UDP-glucuronate (wild-type); 0.184 mM for UDP-glucuronate (mutant D148A); 0.251 mM for 4-aminobiphenyl (mutant D148A); 0.269 mM for 4-aminobiphenyl (wild-type); 0.286 mM for 4-aminobiphenyl (mutant H37A); 0.629 mM for scopoletin (mutant D148A); 0.954 mM for scopoletin (mutant H37A); 0.967 mM for 4-Methylumbelliferone (mutant D148A)
Variants: D143A (increase in substrate inhibition with 4-methylumbelliferone, large decrease in Vmax); D148A (large decrease in Vmax); H37A (H37 is not critical in N-glucuronidation, but in O-glucuronidation. 99% decrease in Vmax with substrate UDP-glucuronate); H37D (H37 is not critical in N-glucuronidation, but in O-glucuronidation)

Korprasertthaworn, P.; Rowland, A.; Lewis, B.C.; Mackenzie, P.I.; Yoovathaworn, K.; Miners, J.O. Effects of amino acid substitutions at positions 33 and 37 on UDP-glucuronosyltransferase 1A9 (UGT1A9) activity and substrate selectivity (2012), Biochem. Pharmacol., 84, 1511-1521.
Organisms: Homo sapiens
Substrates and products: (S)-naproxen + UDP-alpha-D-glucuronate -> beta-D-glucuronosyl (S)-naproxen + UDP; 4-methylumbeliferone + UDP-alpha-D-glucuronate -> 4-methylumbelliferyl-7-O-alpha-D-glucuronide; frusemide + UDP-alpha-D-glucuronate -> frusemide D-glucuronide; mycophenolic acid + UDP-alpha-D-glucuronate -> mycophenolic acid D-glucuronide; propofol + UDP-alpha-D-glucuronate -> UDP + propofol D-glucuronide; retigabine + UDP-alpha-D-glucuronate -> retigabine D-glucuronide; sulfinpyrazone + UDP-alpha-D-glucuronate -> sulfinpyrazone D-glucuronide
KM: 0.011 mM for 4-methylumbeliferone (wildtype, pH 7.4, 37°C); 0.014 mM for sulfinpyrazone (wildtype, pH 7.4, 37°C); 0.0209 mM for frusemide (mutant M33T, pH 7.4, 37°C); 0.026 mM for propofol (wildtype, pH 7.4, 37°C); 0.032 mM for sulfinpyrazone (mutant M33I, pH 7.4, 37°C); 0.032 mM for retigabine (wildtype, pH 7.4, 37°C); 0.033 mM for sulfinpyrazone (mutant M33Q, pH 7.4, 37°C); 0.039 mM for sulfinpyrazone (mutant M33V, pH 7.4, 37°C); 0.046 mM for Mycophenolic acid (mutant M33Q, pH 7.4, 37°C); 0.053 mM for sulfinpyrazone (mutant M33T, pH 7.4, 37°C); 0.055 mM for retigabine (mutant M33Q, pH 7.4, 37°C); 0.062 mM for retigabine (mutant M33V, pH 7.4, 37°C); 0.068 mM for retigabine (mutant M33T, pH 7.4, 37°C); 0.07 mM for propofol (mutant M33Q, pH 7.4, 37°C); 0.087 mM for Mycophenolic acid (wildtype, pH 7.4, 37°C); 0.099 mM for retigabine (mutant M33I, pH 7.4, 37°C); 0.109 mM for propofol (mutant M33V, pH 7.4, 37°C); 0.113 mM for propofol (mutant M33I, pH 7.4, 37°C); 0.113 mM for propofol (mutant M33T, pH 7.4, 37°C); 0.129 mM for frusemide (mutant M33V, pH 7.4, 37°C); 0.157 mM for Mycophenolic acid (mutant M33I, pH 7.4, 37°C); 0.183 mM for frusemide (mutant M33Q, pH 7.4, 37°C); 0.187 mM for frusemide (mutant M33I, pH 7.4, 37°C); 0.2 mM for Mycophenolic acid (mutant M33V, pH 7.4, 37°C); 0.228 mM for 4-methylumbeliferone (mutant M33Q, pH 7.4, 37°C); 0.229 mM for frusemide (wildtype, pH 7.4, 37°C); 0.233 mM for 4-methylumbeliferone (mutant M33I, pH 7.4, 37°C); 0.234 mM for 4-methylumbeliferone (mutant M33V, pH 7.4, 37°C); 0.336 mM for Mycophenolic acid (mutant M33T, pH 7.4, 37°C); 0.507 mM for (S)-naproxen (mutant M33V, pH 7.4, 37°C); 0.62 mM for (S)-naproxen (mutant M33I, pH 7.4, 37°C); 0.66 mM for (S)-naproxen (mutant M33Q, pH 7.4, 37°C); 0.79 mM for (S)-naproxen (wildtype, pH 7.4, 37°C); 1.013 mM for (S)-naproxen (mutant M33T, pH 7.4, 37°C); 1.621 mM for 4-methylumbeliferone (mutant M33T, pH 7.4, 37°C)
Variants: H37L (mutant of isoform UGT1A9, abolishes activity towards all substrates tested except retigabine); H37P (mutant of isoform UGT1A9, abolishes activity towards all substrates tested except retigabine); H37Q (mutant of isoform UGT1A9, abolishes activity towards all substrates tested except retigabine); M33I (mutant of isoform UGT1A9, increase in both Km and Vmax value); M33Q (mutant of isoform UGT1A9, increase in both Km and Vmax value); M33T (mutant of isoform UGT1A9, increase in both Km and Vmax value); M33V (mutant of isoform UGT1A9, increase in both Km and Vmax value)
Cloning: isoform UGT1A, expression in HEK-293T cell

Zhou, J.; Tracy, T.; Remmel, R. Glucuronidation of dihydrotestosterone and trans-androsterone by recombinant UDP-glucuronosyltransferase (UGT) 1A4: Evidence for multiple UGT1A4 aglycone binding sites (2010), Drug Metab. Dispos., 38, 431-440.
Organisms: Homo sapiens
Substrates and products: dihydrotestosterone + UDP-alpha-D-glucuronate -> dihydrotestosterone D-glucuronate + UDP; lamotrigine + UDP-alpha-D-glucuronate -> lamotrigine D-glucuronate + UDP; tamoxifen + UDP-alpha-D-glucuronate -> tamoxifen-N-glucuronate + UDP; trans-androsterone + UDP-alpha-D-glucuronate -> trans-androsterone D-glucuronate + UDP
Inhibitors (-): lamotrigen (low-affinity substrate of isoform UGT1A4, noncompetitively inhibits dihydrotestosterone and trans-androsterone glucuronidation); tamoxifen (uncompetitive substrate inhibition. Coincubation with tamoxifen, a high-affinity substrate of isoform UGT1A4, results in a concentration-dependent activation/inhibition effect on dihydrotestosterone and trans-androsterone glucuronidation); trans-androsterone (uncompetitive substrate inhibition)
Ki: 0.0046 mM for tamoxifen (isoform UGT1A4, pH 7.4, 37°C); 0.514 mM for trans-androsterone (isoform UGT1A4, pH 7.4, 37°C)
KM: 0.0009 mM for tamoxifen (isoform UGT1A4, pH 7.4, 37°C); 0.0196 mM for dihydrotestosterone (isoform UGT1A4, pH 7.4, 37°C); 0.0236 mM for trans-androsterone (isoform UGT1A4, pH 7.4, 37°C); 1.564 mM for lamotrigine (isoform UGT1A4, pH 7.4, 37°C)
Cloning: expression of isoform UGT1A4 in HEK-293 cell

He, Y.Q.; Liu, Y.; Zhang, B.F.; Liu, H.X.; Lu, Y.L.; Yang, L.; Xiong, A.Z.; Xu, L.L.; Wang, C.H.; Yang, L.; Wang, Z.T. Identification of the UDP-glucuronosyltransferase isozyme involved in senecionine glucuronidation in human liver microsomes (2010), Drug Metab. Dispos., 38, 626-634.
Organisms: Homo sapiens
Substrates and products: senecionine + UDP-alpha-D-glucuronate -> senecionine N-glucuronide + UDP (senecionine is a representative of the hepatotoxic pyrrolizidine alkaloids. Glucuronidation is mediated by isofrom UGT1A4 and follows typical Michaelis-Menten kinetics)
Inhibitors (-): hecogenin (noncompetitive inhibition of senecionine glucuronidation, more than 80% inhibition at 0.2 mM)
Ki: 0.0039 mM for hecogenin (pH 7.4, 37°C, substrate senecionine)
KM: 0.51 mM for senecionine (pH 7.4, 37°C)
Localisation: microsome
Source tissue: liver

Bourcier, K.; Hyland, R.; Kempshall, S.; Jones, R.; Maximilien, J.; Irvine, N.; Jones, B. Investigation into UDP-glucuronosyltransferase (UGT) enzyme kinetics of imidazole- and triazole-containing antifungal drugs in human liver microsomes and recombinant UGT enzymes (2010), Drug Metab. Dispos., 38, 923-929.
Organisms: Homo sapiens
Substrates and products: alprazolam + UDP-alpha-D-glucuronate -> alprazolam D-glucuronate + UDP; bifonazole + UDP-alpha-D-glucuronate -> bifonazole D-glucuronate + UDP; econazole + UDP-alpha-D-glucuronate -> econazole D-glucuronate + UDP; fluconazole + UDP-alpha-D-glucuronate -> fluconazole D-glucuronate + UDP; itraconazole + UDP-alpha-D-glucuronate -> ?; ketoconazole + UDP-alpha-D-glucuronate -> ?; miconazole + UDP-alpha-D-glucuronate -> miconazole D-glucuronate + UDP; UGT1A4 is the main enzyme involved in the metabolism of all compounds tested except for fluconazole, which is mainly metabolized by UGT2B7, probably mediating its O-glucuronide metabolism. UGT1A3 is also involved in the metabolism of all imidazoles but not triazoles; sulconazole + UDP-alpha-D-glucuronate -> sulconazole D-glucuronate + UDP; tioconazole + UDP-alpha-D-glucuronate -> tioconazole D-glucuronate + UDP; voriconazole + UDP-alpha-D-glucuronate -> voriconazole D-glucuronate + UDP
KM: 0.007 mM for ketoconazole (isoform UGT1A4, pH 7.4, 37°C); 0.028 mM for bifonazole (isoform UGT1A4, pH 7.4, 37°C); 0.035 mM for sulconazole (isoform UGT1A4, pH 7.4, 37°C); 0.059 mM for miconazole (isoform UGT1A4, pH 7.4, 37°C); 0.115 mM for econazole (isoform UGT1A4, pH 7.4, 37°C); 0.124 mM for tioconazole (isoform UGT1A4, pH 7.4, 37°C); 0.261 mM for alprazolam (isoform UGT1A4, pH 7.4, 37°C); 1.13 mM for voriconazole (isoform UGT1A4, pH 7.4, 37°C); 1.667 mM for fluconazole (isoform UGT2B7, pH 7.4, 37°C)
Localisation: microsome
Source tissue: liver

Fedejko-Kap, B.; Bratton, S.M.; Finel, M.; Radominska-Pandya, A.; Mazerska, Z. Role of human UDP-glucuronosyltransferases in the biotransformation of the triazoloacridinone and imidazoacridinone antitumor agents C-1305 and C-1311: highly selective substrates for UGT1A10 (2012), Drug Metab. Dispos., 40, 1736-1743.
Organisms: Homo sapiens
Substrates and products: 5-diethylaminoethylamino-8-hydroxyimidazoacridinone + UDP-alpha-D-glucuronate -> 5-{[2-(diethylamino)ethyl]amino}-6-oxo-6H-imidazo[4,5,1-de]acridin-8-yl beta-D-glucuronide + UDP (i.e. antitumor agent C-1311, NSC-645809); 5-dimethylaminopropylamino-8-hydroxytriazoloacridinone + UDP-alpha-D-glucuronate -> 5-dimethylaminopropylamino-8-hydroxytriazoloacridinone-8-D-glucuronide + UDP (i.e. antitumor agent C-1305)
Inhibitors (-): 5-diethylaminoethylamino-8-hydroxyimidazoacridinone (substrate inhibition with isoform UGT1A9); 5-dimethylaminopropylamino-8-hydroxytriazoloacridinone (substrate inhibition with isoform UGT1A9)
Ki: 0.958 mM for 5-dimethylaminopropylamino-8-hydroxytriazoloacridinone (isoform UGT1A9, pH not specified in the publication, temperature not specified in the publication); 1.651 mM for 5-diethylaminoethylamino-8-hydroxyimidazoacridinone (isoform UGT1A9, pH not specified in the publication, temperature not specified in the publication)
KM: 0.0289 mM for 5-dimethylaminopropylamino-8-hydroxytriazoloacridinone (isoform UGT1A1, pH not specified in the publication, temperature not specified in the publication); 0.0293 mM for 5-diethylaminoethylamino-8-hydroxyimidazoacridinone (isoform UGT1A7, pH not specified in the publication, temperature not specified in the publication); 0.0546 mM for 5-diethylaminoethylamino-8-hydroxyimidazoacridinone (isoform UGT1A9, pH not specified in the publication, temperature not specified in the publication); 0.0633 mM for 5-dimethylaminopropylamino-8-hydroxytriazoloacridinone (isoform UGT1A9, pH not specified in the publication, temperature not specified in the publication); 0.0706 mM for 5-dimethylaminopropylamino-8-hydroxytriazoloacridinone (isoform UGT1A10, pH not specified in the publication, temperature not specified in the publication); 0.094 mM for 5-diethylaminoethylamino-8-hydroxyimidazoacridinone (isoform UGT1A10, pH not specified in the publication, temperature not specified in the publication); 0.149 mM for 5-diethylaminoethylamino-8-hydroxyimidazoacridinone (isoform UGT1A1, pH not specified in the publication, temperature not specified in the publication)
Source tissue: liver
Variants: D396A (mutation in isoform UGT1A10, activity toward substrates 5-diethylaminoethylamino-8-hydroxyimidazoacridinone and 5-dimethylaminopropylamino-8-hydroxytriazoloacridinone is decreased by 30% and increased by 25%, respectively); V92A (mutation in isoform UGT1A10, activity toward substrates 5-diethylaminoethylamino-8-hydroxyimidazoacridinone and 5-dimethylaminopropylamino-8-hydroxytriazoloacridinone is decreased by 60% and 72%, respectively, accompanied by increase in affinity to these substrates)
Cloning: expression in insect cell
Application: medicine (imidazoacridinone and triazoloacridinone drugs are glucuronidated in human liver)

Zhang, H.; Patana, A.S.; Mackenzie, P.I.; Ikushiro, S.; Goldman, A.; Finel, M. Human UDP-glucuronosyltransferase expression in insect cells: ratio of active to inactive recombinant proteins and the effects of a C-terminal his-tag on glucuronidation kinetics (2012), Drug Metab. Dispos., 40, 1935-1944.
Organisms: Homo sapiens
Application: analysis (after infection of Sf9 insect cells with increasing amounts of recombinant baculovirus, encoding either UGT1A9 or UGT2B7, the correlation between glucuronidation rates and degree of infection follows different trends, depending on whether activity is the actual activity measured or is corrected for UDP-glucuronosyltransferase expression level. Above a certain low level of infection, further increases in infection ratios lead to a large decline in normalized activity, presumably due to the presence of full-length but inactive enzyme in the sample. Inaccuracies in comparison of normalized activity between different batches of a recombinant UDP-glucuronosyltransferase can be reduced by lowering the degree of infection of the insect cells, in combination with careful monitoring of UDP-glucuronosyltransferase expression. Poly-His-containing peptides, fused to the UDP-glucuronosyltransferase C-terminus, allow sensitive immunodetection of expressed enzymes with monoclonal antibodies. A minor increase in the Km values has been detected in the His-tagged UDP-glucuronosyltransferases, but no changes in parameters such as the kinetic model and the effects of albumin addition)

Ma, L.; Sun, J.; Peng, Y.; Zhang, R.; Shao, F.; Hu, X.; Zhu, J.; Wang, X.; Cheng, X.; Zhu, Y.; Wan, P.; Feng, D.; Wu, H.; Wang, G. Glucuronidation of edaravone by human liver and kidney microsomes: biphasic kinetics and identification of UGT1A9 as the major UDP-glucuronosyltransferase isoform (2012), Drug Metab. Dispos., 40, 734-741.
Organisms: Homo sapiens
Substrates and products: edaravone + UDP-alpha-D-glucuronate -> edaravone beta-D-glucuronate + UDP (i.e. 3-methyl-1-phenyl-2-pyrazolin-5-one. Edaravone glucuronidation in liver microsomes and kidney microsomes exhibits biphasic kinetics. UDP glucuronosyltransferases UGT1A1, UGT1A6, UGT1A7, UGT1A8, UGT1A9, UGT1A10, UGT2B7, and UGT2B17 produce a significant amount of glucuronide metabolite. Among them, UGT1A9 exhibits the highest activity, followed by UGT2B17 and UGT1A7)
Localisation: microsome
Source tissue: kidney; liver

Takaoka, Y.; Ohta, M.; Takeuchi, A.; Miura, K.; Matsuo, M.; Sakaeda, T.; Sugano, A.; Nishio, H. Ligand orientation governs conjugation capacity of UDP-glucuronosyltransferase 1A1 (2010), J. Biochem., 148, 25-28.
Organisms: Homo sapiens
Substrates and products: bilirubin + UDP-glucuronate -> bilirubin D-glucuronate + UDP; the orientation of the substrate correlates with the conjugation capacity in in vitro experiments. As glucuronidation is an intermolecular rearrangement reaction, the conjugation reaction proceeds only when the hydroxyl group of the substrate is oriented towards the coenzyme, which allows the proton transfer to occur
Variants: F83L (mutant of isoform UGT1A1, comparison of the substrate hydroxyl orientation with the values for in vitro conjugation capacity); G71R (mutant of isoform UGT1A1, comparison of the substrate hydroxyl orientation with the values for in vitro conjugation capacity); I294T (mutant of isoform UGT1A1, comparison of the substrate hydroxyl orientation with the values for in vitro conjugation capacity); N400D (mutant of isoform UGT1A1, comparison of the substrate hydroxyl orientation with the values for in vitro conjugation capacity); R336L (mutant of isoform UGT1A1, comparison of the substrate hydroxyl orientation with the values for in vitro conjugation capacity); W461R (mutant of isoform UGT1A1, comparison of the substrate hydroxyl orientation with the values for in vitro conjugation capacity)

Liu, Y.; She, M.; Wu, Z.; Dai, R. The inhibition study of human UDP-glucuronosyltransferases with cytochrome P450 selective substrates and inhibitors (2011), J. Enzyme Inhib. Med. Chem., 26, 386-393.
Organisms: Homo sapiens
Substrates and products: 1-naphthol + UDP-alpha-D-glucuronate -> 1-naphthyl-O-glucuronide + UDP; beta-estradiol + UDP-alpha-D-glucuronate -> beta-estradiol-3-glucuronide + UDP; diclofenac + UDP-alpha-D-glucuronate -> diclofenac D-glucuronide + UDP; midazolam + UDP-alpha-D-glucuronate -> midazolam D-glucuronide + UDP
Inhibitors (-): 2-phenyl-4H-benzo[h]chromen-4-one; bupropion; cyclosporine A; dextromethorphan; diclofenac; ketoconazole; midazolam; oleandomycin; Omeprazole; paclitaxel; quinidine; testosterone; Tolbutamide
IC50: 0.0041 mM for ketoconazole (isoform UGT1A1, substrate beta-estradiol, pH 7.4, 37°C); 0.0049 mM for paclitaxel (isoform UGT1A4, substrate midazolam, pH 7.4, 37°C); 0.019 mM for ketoconazole (isoform UGT1A6, substrate 1-naphthol, pH 7.4, 37°C); 0.02 mM for paclitaxel (isoform UGT1A1, substrate beta-estradiol, pH 7.4, 37°C); 0.022 mM for ketoconazole (isoform UGT2B10, substrate diclofenacl, pH 7.4, 37°C); 0.023 mM for cyclosporine A (isoform UGT1A4, substrate midazolam, pH 7.4, 37°C); 0.023 mM for 2-phenyl-4H-benzo[h]chromen-4-one (isoform UGT1A4, substrate midazolam, pH 7.4, 37°C); 0.023 mM for midazolam (isoform UGT1A6, substrate 1-naphthol, pH 7.4, 37°C); 0.026 mM for midazolam (isoform UGT1A1, substrate beta-estradiol, pH 7.4, 37°C); 0.038 mM for 2-phenyl-4H-benzo[h]chromen-4-one (isoform UGT1A1, substrate beta-estradiol, pH 7.4, 37°C); 0.043 mM for testosterone (isoform UGT1A1, substrate beta-estradiol, pH 7.4, 37°C); 0.044 mM for oleandomycin (isoform UGT1A1, substrate beta-estradiol, pH 7.4, 37°C); 0.046 mM for diclofenac (isoform UGT1A4, substrate midazolam, pH 7.4, 37°C); 0.048 mM for cyclosporine A (isoform UGT1A1, substrate beta-estradiol, pH 7.4, 37°C); 0.056 mM for Omeprazole (isoform UGT1A1, substrate beta-estradiol, pH 7.4, 37°C); 0.058 mM for ketoconazole (isoform UGT1A4, substrate midazolam, pH 7.4, 37°C); 0.059 mM for oleandomycin (isoform UGT1A4, substrate midazolam, pH 7.4, 37°C); 0.06 mM for ketoconazole (isoform UGT2B7, substrate diclofenac, pH 7.4, 37°C); 0.062 mM for dextromethorphan (isoform UGT2B10, substrate diclofenac, pH 7.4, 37°C); 0.067 mM for 2-phenyl-4H-benzo[h]chromen-4-one (isoform UGT1A6, substrate 1-naphthol, pH 7.4, 37°C); 0.074 mM for paclitaxel (isoform UGT1A6, substrate 1-naphthol, pH 7.4, 37°C); 0.088 mM for bupropion (isoform UGT2B10, substrate diclofenacl, pH 7.4, 37°C); 0.089 mM for dextromethorphan (isoform UGT1A4, substrate midazolam, pH 7.4, 37°C); 0.106 mM for midazolam (isoform UGT2B10, substrate diclofenacl, pH 7.4, 37°C); 0.147 mM for midazolam (isoform UGT2B7, substrate diclofenac, pH 7.4, 37°C); 0.149 mM for 2-phenyl-4H-benzo[h]chromen-4-one (isoform UGT2B7, substrate diclofenac, pH 7.4, 37°C); 0.152 mM for bupropion (isoform UGT1A4, substrate midazolam, pH 7.4, 37°C); 0.155 mM for diclofenac (isoform UGT1A1, substrate beta-estradiol, pH 7.4, 37°C); 0.165 mM for testosterone (isoform UGT2B7, substrate diclofenac, pH 7.4, 37°C); 0.166 mM for quinidine (isoform UGT1A4, substrate midazolam, pH 7.4, 37°C); 0.185 mM for Omeprazole (isoform UGT1A6, substrate 1-naphthol, pH 7.4, 37°C); 0.192 mM for diclofenac (isoform UGT1A4, substrate midazolam, pH 7.4, 37°C); 0.272 mM for oleandomycin (isoform UGT1A1, substrate beta-estradiol, pH 7.4, 37°C); 0.281 mM for Tolbutamide (isoform UGT1A6, substrate 1-naphthol, pH 7.4, 37°C)
KM: 0.013 mM for midazolam (isoform UGT1A4, pH 7.4, 37°C); 0.021 mM for beta-estradiol (isoform UGT1A1, pH 7.4, 37°C); 0.056 mM for diclofenac (isoform UGT2B10, pH 7.4, 37°C); 0.069 mM for diclofenac (isoform UGT2B7, pH 7.4, 37°C); 0.084 mM for 1-naphthol (isoform UGT1A6, pH 7.4, 37°C)

Bratton, S.M.; Mosher, C.M.; Khallouki, F.; Finel, M.; Court, M.H.; Moran, J.H.; Radominska-Pandya, A. Analysis of R- and S-hydroxywarfarin glucuronidation catalyzed by human liver microsomes and recombinant UDP-glucuronosyltransferases (2012), J. Pharmacol. Exp. Ther., 340, 46-55.
Organisms: Homo sapiens
Substrates and products: (R)-6-hydroxywarfarin + UDP-alpha-D-glucuronate -> (R)-6-hydroxywarfarin 6-O-beta-D-glucuronide + UDP; (R)-7-hydroxywarfarin + UDP-alpha-D-glucuronate -> (R)-7-hydroxywarfarin 7-O-beta-D-glucuronide + UDP; (R)-8-hydroxywarfarin + UDP-alpha-D-glucuronate -> (R)-8-hydroxywarfarin 8-O-beta-D-glucuronide + UDP; (S)-6-hydroxywarfarin + UDP-alpha-D-glucuronate -> (S)-6-hydroxywarfarin 6-O-beta-D-glucuronide + UDP; (S)-7-hydroxywarfarin + UDP-alpha-D-glucuronate -> (S)-7-hydroxywarfarin 7-O-beta-D-glucuronide + UDP; (S)-8-hydroxywarfarin + UDP-alpha-D-glucuronate -> (S)-8-hydroxywarfarin 8-O-beta-D-glucuronide + UDP
Inhibitors (-): (R)-7-hydroxywarfarin (substrate (S)-7-hydroxywarfarin, noncompetitive); (R)-8-hydroxywarfarin (substrate (S)-6-hydroxywarfarin, noncompetitive); (S)-8-hydroxywarfarin (substrate (R)-8-hydroxywarfarin, noncompetitive)
IC50: 0.333 mM for (R)-7-hydroxywarfarin (isoform UGT1A10, substrate (S)-7-hydroxywarfarin, pH 7.6, 37°C); 0.344 mM for (S)-8-hydroxywarfarin (isoform UGT1A10, substrate (R)-8-hydroxywarfarin, pH 7.6, 37°C); 0.401 mM for (R)-8-hydroxywarfarin (isoform UGT1A10, substrate (S)-6-hydroxywarfarin, pH 7.6, 37°C)
KM: 0.044 mM for (R)-7-hydroxywarfarin (isoform UGT1A10, pH 7.6, 37°C); 0.105 mM for (R)-8-hydroxywarfarin (isoform UGT1A10, pH 7.6, 37°C); 0.13 mM for (R)-7-hydroxywarfarin (isoform UGT1A1, pH 7.6, 37°C); 0.139 mM for (S)-8-hydroxywarfarin (isoform UGT1A10, pH 7.6, 37°C); 0.16 mM for (S)-7-hydroxywarfarin (isoform UGT1A10, pH 7.6, 37°C); 0.21 mM for (R)-6-hydroxywarfarin (isoform UGT1A10, pH 7.6, 37°C); 0.23 mM for (S)-7-hydroxywarfarin (isoform UGT1A1, pH 7.6, 37°C); 0.36 mM for (S)-6-hydroxywarfarin (isoform UGT1A10, pH 7.6, 37°C)
Function: physiological function (isoform UGT1A1 is involved in glucuronidation´of the main warfarin metabolites, including Rac-6- and 7-hydroxywarfarin and their R- and S-enantiomers in the liver)
Source tissue: liver

Sneitz, N.; Krishnan, K.; Covey, D.F.; Finel, M. Glucuronidation of the steroid enantiomers ent-17beta-estradiol, ent-androsterone and ent-etiocholanolone by the human UDP-glucuronosyltransferases (2011), J. Steroid Biochem. Mol. Biol., 127, 282-288.
Organisms: Homo sapiens
Substrates and products: 17alpha-estradiol + UDP-alpha-D-glucuronate -> ? + UDP; 17beta-estradiol + UDP-alpha-D-glucuronate -> ? + UDP; the pattern of human UDP-glucuronosyltransferases of subfamily 2B that glucuronidate ent-17beta-estradiol, particularly 2B15 and 2B17, resembles the glucuronidation of 17alpha-estradiol rather than 17beta-estradiol. The UDP-glucuronosyltransferases of subfamilies 1A and 2A exhibit higher degree of regioselectivity than enantioselectivity in the conjugation of these estradiols, regardless of whether the activity is primarily toward the non-chiral site, 3-OH, or the 17-OH group
Inhibitors (-): 17beta-estradiol
Ki: 0.533 mM for 17beta-estradiol (isoform UGT2B7, pH 7.4, 37°C); 1.547 mM for 17beta-estradiol (isoform UGT1A10, pH 7.4, 37°C)
KM: 0.0143 mM for 17beta-estradiol (isoform UGT1A10, pH 7.4, 37°C); 0.0297 mM for 17beta-estradiol (isoform UGT2B7, pH 7.4, 37°C); 0.0975 mM for 17beta-estradiol (isoform UGT2A1, pH 7.4, 37°C)

Hanioka, N.; Tanabe, N.; Jinno, H.; Tanaka-Kagawa, T.; Nagaoka, K.; Naito, S.; Koeda, A.; Narimatsu, S. Functional characterization of human and cynomolgus monkey UDP-glucuronosyltransferase 1A1 enzymes (2010), Life Sci., 87, 261-268.
Organisms: Homo sapiens, Macaca fascicularis
Protein: UGT1A1 (P22309) (isoform UGT1A1) [Homo sapiens]; Q9TSL7 (isoform UGT1A1, with silent mutation 1401ANG, Arg467Arg) [Macaca fascicularis]
Substrates and products: 7-ethyl-10-hydroxycamptothecin + UDP-alpha-D-glucuronate -> 7-ethyl-10-hydroxycamptothecin 10-O-glucuronate + UDP [Homo sapiens, Macaca fascicularis]; 7-hydroxy-4-trifluoromethylcoumarin + UDP-alpha-D-glucuronate -> 7-hydroxy-4-trifluoromethylcoumarin 7-O-glucuronate + UDP [Homo sapiens, Macaca fascicularis]; estradiol + UDP-alpha-D-glucuronate -> estradiol 3-O-glucuronate + UDP (sigmoidal kinetics with n of 1.7) [Macaca fascicularis]; estradiol + UDP-glucuronate -> estradiol 3-O-glucuronate + UDP (sigmoidal kinetics with n of 1.7) [Homo sapiens]; there are no significant differences in the levels of kinetic parameters for 7-hydroxy-4-trifluoromethylcoumarin, estradiol at 3-hydroxy position and 7-ethyl-10-hydroxycamptothecin glucuronidation between humans and cynomolgus monkeys in enzymes from liver microsomes and recombinant isoforms UGT1A1. 7-Hydroxy-4-trifluoromethylcoumarin and estradiol glucuronidation by cynomolgus monkey liver microsomes fits the typical Michaelis-Menten model. 7-Ethyl-10-hydroxycamptothecin glucuronidation by by cynomolgus monkey liver microsomes exhibits autoactivation kinetics [Macaca fascicularis]; there are no significant differences in the levels of kinetic parameters for 7-hydroxy-4-trifluoromethylcoumarin, estradiol at 3-hydroxy position and 7-ethyl-10-hydroxycamptothecin glucuronidation between humans and cynomolgus monkeys in enzymes from liver microsomes and recombinant isoforms UGT1A1. 7-Hydroxy-4-trifluoromethylcoumarin and estradiol glucuronidation by human liver microsomes exhibits biphasic and sigmoidal kinetics, respectively. 7-Ethyl-10-hydroxycamptothecin glucuronidation by human liver microsomes exhibits autoactivation kinetics [Homo sapiens]
Inhibitors (-): 7-hydroxy-4-trifluoromethylcoumarin (substrate inhibition) [Homo sapiens, Macaca fascicularis]
Ki: 0.0996 mM for 7-hydroxy-4-trifluoromethylcoumarin (recombinant isoform UGT1A1, pH 7.4, 37°C) [Homo sapiens]; 0.161 mM for 7-hydroxy-4-trifluoromethylcoumarin (recombinant isoform UGT1A1, pH 7.4, 37°C) [Macaca fascicularis]
KM: 0.151 mM for 7-hydroxy-4-trifluoromethylcoumarin (recombinant isoform UGT1A1, pH 7.4, 37°C) [Macaca fascicularis]; 0.198 mM for 7-hydroxy-4-trifluoromethylcoumarin (recombinant isoform UGT1A1, pH 7.4, 37°C) [Homo sapiens]
Localisation: microsome [Homo sapiens, Macaca fascicularis]
Source tissue: liver [Homo sapiens, Macaca fascicularis]
Cloning: expression in insect cell [Homo sapiens, Macaca fascicularis]

Zhang, Y.; Yuan, J.; Fang, Z.; Tu, Y.; Hu, C.; Li, G.; Wang, L.; Deng, J.; Yao, J.; Li, H. Gossypol exhibits a strong influence towards UDP-glucuronosyltransferase (UGT) 1A1, 1A9 and 2B7-mediated metabolism of xenobiotics and endogenous substances (2012), Molecules, 17, 4896-4903.
Organisms: Homo sapiens
Substrates and products: 3'-azido-3'-deoxythymidine + UDP-alpha-D-glucuronate -> 3'-azido-3'-deoxythymidine 5'-O-glucuronide + UDP (substrate of isoform UGT2B7); estradiol + UDP-alpha-D-glucuronate -> UDP + estradiol 3-O-glucuronide (substrate of isoform UGT1A1); propofol + UDP-alpha-D-glucuronate -> UDP + propofol D-glucuronide (substrate of isoform UGT1A9)
Inhibitors (-): gossypol (noncompetitive inhibitin of estradiol-3-glucuronidation and propofol O-glucuronidation, competitive inhibition towards 3'-azido-3'-deoxythymidine glucuronidation)
Ki: 0.0164 mM for gossypol (substrate propofol, pH 7.4, temperature not specified in the publication); 0.0342 mM for gossypol (substrate estradiol, pH 7.4, temperature not specified in the publication)
Localisation: microsome
Source tissue: liver

Bushey, R.T.; Chen, G.; Blevins-Primeau, A.S.; Krzeminski, J.; Amin, S.; Lazarus, P. Characterization of UDP-glucuronosyltransferase 2A1 (UGT2A1) variants and their potential role in tobacco carcinogenesis (2011), Pharmacogenet. Genomics, 21, 55-65.
Organisms: Homo sapiens
Substrates and products: 1-hydroxy-benzo(a)pyrene + UDP-glucuronate -> 1-hydroxy-benzo(a)pyrene 1-O-glucuronate + UDP; 1-hydroxypyrene + UDP-glucuronate -> 1-hydroxypyrene 1-O-glucuronate + UDP; 1-naphthol + UDP-glucuronate -> 1-naphthyl 1-O-glucuronate + UDP; 3-hydroxy-benzo(a)pyrene + UDP-glucuronate -> 3-hydroxy-benzo(a)pyrene 3-O-glucuronate + UDP; 5-methylchrysene-1,2-diol + UDP-glucuronate -> ? + UDP; 7-hydroxy-benzo(a)pyrene + UDP-glucuronate -> 7-hydroxy-benzo(a)pyrene 7-O-glucuronate + UDP; 8-hydroxy-benzo(a)pyrene + UDP-glucuronate -> 8-hydroxy-benzo(a)pyrene 8-O-glucuronate + UDP; benzo(a)pyrene-7,8-diol + UDP-glucuronate -> ? + UDP; dibenzo(a,l)pyrene-11,12-diol + UDP-glucuronate -> ? + UDP; isoform UGT2A1 is not active with substrates that form N-glucuronides, such as 4-(methylnitrosamino)-1-(3-pyridyl)-1-butanol, nicotine, or N-hydroxy-2-amino-1-methyl-6-phenylimidazo[4,5-b]pyridine
KM: 0.03 mM for 1-naphthol (wild-type, pH 7.4, 37°C); 0.044 mM for 1-naphthol (mutant K75R, pH 7.4, 37°C); 0.091 mM for 1-hydroxypyrene (wild-type, pH 7.4, 37°C); 0.111 mM for 1-hydroxypyrene (mutant K75R, pH 7.4, 37°C); 0.247 mM for 1-hydroxy-benzo(a)pyrene (wild-type, pH 7.4, 37°C); 0.261 mM for 7-hydroxy-benzo(a)pyrene (wild-type, pH 7.4, 37°C); 0.263 mM for 1-hydroxy-benzo(a)pyrene (mutant K75R, pH 7.4, 37°C); 0.27 mM for 5-methylchrysene-1,2-diol (wild-type, pH 7.4, 37°C); 0.271 mM for 3-hydroxy-benzo(a)pyrene (wild-type, pH 7.4, 37°C); 0.278 mM for 3-hydroxy-benzo(a)pyrene (mutant K75R, pH 7.4, 37°C); 0.284 mM for dibenzo(a,l)pyrene-11,12-diol (wild-type, pH 7.4, 37°C); 0.307 mM for dibenzo(a,l)pyrene-11,12-diol (mutant K75R, pH 7.4, 37°C); 0.308 mM for 8-hydroxy-benzo(a)pyrene (wild-type, pH 7.4, 37°C); 0.334 mM for 7-hydroxy-benzo(a)pyrene (mutant K75R, pH 7.4, 37°C); 0.368 mM for 8-hydroxy-benzo(a)pyrene (mutant K75R, pH 7.4, 37°C); 0.381 mM for 5-methylchrysene-1,2-diol (mutant K75R, pH 7.4, 37°C); 0.397 mM for benzo(a)pyrene-7,8-diol (wild-type, pH 7.4, 37°C); 0.426 mM for benzo(a)pyrene-7,8-diol (mutant K75R, pH 7.4, 37°C)
Source tissue: colon (isoform UGT2A1 is expressed in aerodigestive tract tissues including trachea, larynx and tonsil, and is also expressed in lung and colon. Isoform UGT2A1 exhibits highest expression in the lung, followed in decreasing order by trachea, tonsil, larynx, colon, olfactory tissue); larynx (isoform UGT2A1 is expressed in aerodigestive tract tissues including trachea, larynx and tonsil, and is also expressed in lung and colon. Isoform UGT2A1 exhibits highest expression in the lung, followed in decreasing order by trachea, tonsil, larynx, colon, olfactory tissue); lung (isoform UGT2A1 is expressed in aerodigestive tract tissues including trachea, larynx and tonsil, and is also expressed in lung and colon. Isoform UGT2A1 exhibits highest expression in the lung, followed in decreasing order by trachea, tonsil, larynx, colon, olfactory tissue); no expression of isoform UGT2A1 in breast, whole brain, pancreas, prostate, kidney, liver or esophagus; tonsil (isoform UGT2A1 is expressed in aerodigestive tract tissues including trachea, larynx and tonsil, and is also expressed in lung and colon. Isoform UGT2A1 exhibits highest expression in the lung, followed in decreasing order by trachea, tonsil, larynx, colon, olfactory tissue); trachea (isoform UGT2A1 is expressed in aerodigestive tract tissues including trachea, larynx and tonsil, and is also expressed in lung and colon. Isoform UGT2A1 exhibits highest expression in the lung, followed in decreasing order by trachea, tonsil, larynx, colon, olfactory tissue)
Variants: K75R (single nucleotide polymorphism, about 25% decrease in glucuronidation activity)
Application: medicine (isoform UGT2A1 is an important detoxification enzyme in the metabolism of polycyclic aromatic hydrocarbons within target tissues for tobacco carcinogens, and functional polymorphisms in UGT2A1 may play a role in tobacco-related cancer risk)